Operon: ygcS
Organism: Escherichia coli K-12 MG1655
Source: RegulonDB 14.5
Location: 2896533-2897870, reverse strand
Promoter sequences: the transcription start is the capital letter

Genes in order:
1. ygcS (b2771): putative transporter YgcS

Transcription units:
- ygcS; repressed by Nac. Weak evidence.
